(Gal)2 (Galf)1
KEGG glycan G08191

Properties:
* Mass: 504.4
* Composition: (Gal)2 (Galf)1

Cross-references:
* CCSD:
* GlyTouCan: G99263WY
* JCGGDB: JCGG-STR013796
